Curated chemical-gene interactions, Comparative Toxicogenomics Database
Organism: Homo sapiens

Interactions in context:
- the compound promotes the reaction [Lipopolysaccharides results in increased secretion of IL6 protein] (PMID 20388727)
- the compound inhibits the reaction [Lipopolysaccharides results in increased secretion of TNF protein] (PMID 20388727)

Compound: Procaterol (MeSH D017265)
